PrpR regulon
Shewanella frigidimarina NCIMB 400, RegPrecise 3

Biological process: Methylcitrate utilization
Effector: 2-methylcitrate
Regulator family: GntR/Others
Regulator locus tag: Sfri_1856
Regulog: PrpR - Shewanellaceae
Regulator type: Transcription factor
Regulation mode: repressor
Size: 5 genes in 1 operons
Method: comparative genomics reconstruction; positions are relative to the first gene's start codon

Regulated operons:
- prpR-prpB-prpC-acnD-prpF. Sites: ATTGTCGACAAA at -117 (score 5.5); ATTGTCGACAAC at -65 (score 5.4). Genes: prpR (Sfri_1856): Propionate catabolism operon transcriptional regulator of GntR family; prpB (Sfri_1857): Methylisocitrate lyase (EC 4.1.3.30); prpC (Sfri_1858): 2-methylcitrate synthase (EC 2.3.3.5); acnD (Sfri_1859): Aconitate hydratase, predicted 2-methylcitrate dehydratase FeS dependent (EC 4.2.1.79); prpF (Sfri_1860): Aconitase accessory protein PrpF.
